Organism: Burkholderia vietnamiensis (strain G4 / LMG 22486) (Burkholderia cepacia (strain R1808))

Sub-pathway: pyridoxal 5'-phosphate from pyridoxamine 5'-phosphate
Step 1 of 1: Pyridoxine/pyridoxamine 5'-phosphate oxidase, gene pdxH (Bcep1808_2662), UniProt A4JHA1, EC 1.4.3.5
  pyridoxamine 5'-phosphate + O2 + H2O = pyridoxal 5'-phosphate + H2O2 + NH4(+) [RHEA:15817]
  pyridoxine 5'-phosphate + O2 = pyridoxal 5'-phosphate + H2O2 [RHEA:15149]
  Cofactors: FMN
  Evidence for the pathway: by sequence model

Sub-pathway: pyridoxal 5'-phosphate from pyridoxine 5'-phosphate
Step 1 of 1: Pyridoxine/pyridoxamine 5'-phosphate oxidase, gene pdxH (Bcep1808_2662), UniProt A4JHA1, EC 1.4.3.5
  pyridoxamine 5'-phosphate + O2 + H2O = pyridoxal 5'-phosphate + H2O2 + NH4(+) [RHEA:15817]
  pyridoxine 5'-phosphate + O2 = pyridoxal 5'-phosphate + H2O2 [RHEA:15149]
  Cofactors: FMN
  Function: Catalyzes the oxidation of either pyridoxine 5'-phosphate (PNP) or pyridoxamine 5'-phosphate (PMP) into pyridoxal 5'-phosphate (PLP).
  Evidence for the pathway: by sequence model

Pathway: pyridoxal 5'-phosphate salvage (cofactor metabolism) in Burkholderia vietnamiensis (strain G4 / LMG 22486) (Burkholderia cepacia (strain R1808)).
